Participants:
- a beta-D-Gal-(1->4)-beta-D-Glc-(1<->1)-Cer(d18:1(4E)) [β-D-galactosyl-(1→4)-β-D-glucosyl-(1↔1)-N-acylsphingosine]: CHEBI:17950; formula C31H56NO13R, charge 0; SMILES *C(=O)N[C@@H](CO[C@@H]1O[C@H](CO)[C@@H](O[C@@H]2O[C@H](CO)[C@H](O)[C@H](O)[C@H]2O)[C@H](O)[C@H]1O)[C@H](O)/C=C/CCCCCCCCCCCCC
- 3'-phosphoadenylyl sulfate [3'-phosphonato-5'-adenylyl sulfate(4−)]: CHEBI:58339; formula C10H11N5O13P2S, charge -4; SMILES Nc1ncnc2c1ncn2[C@@H]1O[C@H](COP(=O)([O-])OS(=O)(=O)[O-])[C@@H](OP(=O)([O-])[O-])[C@H]1O
- beta-D-3-sulfogalactosyl-(1->4)-beta-D-glucosyl-(1<->1')-N-acylsphing-4-enine [1-(3-O-sulfo-β-D-galactosyl-(1→4)-β-D-glucosyl)-N-acylsphingosine(1−)]: CHEBI:78426; formula C31H55NO16SR, charge -1; SMILES [1*]C(=O)N[C@@H](CO[C@@H]1O[C@H](CO)[C@@H](O[C@@H]2O[C@H](CO)[C@H](O)[C@H](OS(=O)(=O)[O-])[C@H]2O)[C@H](O)[C@H]1O)[C@H](O)/C=C/CCCCCCCCCCCCC
- adenosine 3',5'-bisphosphate [adenosine 3',5'-bismonophosphate(4−)]: CHEBI:58343; formula C10H11N5O10P2, charge -4; SMILES Nc1ncnc2c1ncn2[C@@H]1O[C@H](COP(=O)([O-])[O-])[C@@H](OP(=O)([O-])[O-])[C@H]1O
- H(+) [hydron]: CHEBI:15378; formula H, charge 1; SMILES [H+]
Reaction SMILES (left to right): *C(=O)N[C@@H](CO[C@@H]1O[C@H](CO)[C@@H](O[C@@H]2O[C@H](CO)[C@H](O)[C@H](O)[C@H]2O)[C@H](O)[C@H]1O)[C@H](O)/C=C/CCCCCCCCCCCCC.NC1=NC=NC2=C1N=CN2[C@@H]1O[C@H](COP(=O)([O-])OS(=O)(=O)[O-])[C@@H](OP(=O)([O-])[O-])[C@H]1O>>[1*]C(=O)N[C@@H](CO[C@@H]1O[C@H](CO)[C@@H](O[C@@H]2O[C@H](CO)[C@H](O)[C@H](OS(=O)(=O)[O-])[C@H]2O)[C@H](O)[C@H]1O)[C@H](O)/C=C/CCCCCCCCCCCCC.NC1=NC=NC2=C1N=CN2[C@@H]1O[C@H](COP(=O)([O-])[O-])[C@@H](OP(=O)([O-])[O-])[C@H]1O.[H+]
Status: approved, chemically balanced.

Enzymes curated in Swiss-Prot (3 proteins, 3 organisms):
- Homo sapiens (Human): GAL3ST1, Galactosylceramide sulfotransferase (Q99999; physiological direction left-to-right; experimental; PMID:8830034)
- Bos taurus (Bovine): GAL3ST1, Galactosylceramide sulfotransferase (A6QNK1; physiological direction left-to-right; by similarity)
- Mus musculus (Mouse): Gal3st1, Galactosylceramide sulfotransferase (Q9JHE4; physiological direction left-to-right; by similarity)

Literature: PMID:8830034

These participants make up RHEA:41736: a beta-D-Gal-(1->4)-beta-D-Glc-(1<->1)-Cer(d18:1(4E)) + 3'-phosphoadenylyl sulfate = beta-D-3-sulfogalactosyl-(1->4)-beta-D-glucosyl-(1<->1')-N-acylsphing-4-enine + adenosine 3',5'-bisphosphate + H(+)
